SKN1, beta-glucan synthesis-associated protein SKN1 (Saccharomyces cerevisiae S288c)
============================================================

Lipid-related gene in the LIPID MAPS Proteome Database (LMP007133). Gene ID 853045. UniProt P33336.

Synonyms: -
Function: Required for synthesis of the major beta-glucans of the yeast cell wall.
Similarity: Belongs to the SKN1/KRE6 family
Similarity: Belongs to the SKN1/KRE6 family. {ECO:0000305}.
Subcellular Location: Membrane; Single-pass type II membrane protein.
GO function: glucosidase activity (IMP)
GO process: (1->6)-beta-D-glucan biosynthetic process (IMP); fungal-type cell wall organization (IMP); sphingolipid biosynthetic process (IMP)
GO component: integral component of membrane (IDA)
Domains: Beta-glucan synthesis-associated, SKN1; Concanavalin A-like lectin/glucanase domain